# C1a-C2b:*-C2c:C5a-C2c; C5a-C2c:*-*:C1a+C6a+O5a-C2b+C6a+O1a
KEGG reaction class RC02471 (atom-type changes at the reaction centre, the different atoms and the matched atoms)

## Substrate-product pairs
  Pyruvate / cis,cis-2,4-Dihydroxy-5-methyl-6-oxo-2,4-hexadienoate

## Reactions
  cis,cis-2,4-Dihydroxy-5-methyl-6-oxo-2,4-hexadienoate + H2O <=> (S)-Methylmalonate semialdehyde + Pyruvate (R09238)
